An enzyme class
Reactions measured:
- NAD+ + UDP-N-acetylmuramate <-> NADH + H+ + UDP-N-acetyl-3-(1-carboxyvinyl)-D-glucosamine
- NADP+ + UDP-N-acetylmuramate <-> H+ + NADPH + UDP-N-acetyl-3-(1-carboxyvinyl)-D-glucosamine
- H+ + UDP-N-acetyl-3-(1-carboxyvinyl)-D-glucosamine + 3'-NADPH <-> UDP-N-acetylmuramate + 3'-NADP+
- H+ + UDP-N-acetyl-3-(1-carboxyvinyl)-D-glucosamine + alpha-NADPH <-> UDP-N-acetylmuramate + alpha-NADP+
- H+ + UDP-N-acetyl-3-(1-carboxyvinyl)-D-glucosamine + NHXDPH <-> UDP-N-acetylmuramate + NHXDP+

EC 1.3.1.98, UDP-N-acetylmuramate dehydrogenase (SABIO-RK enzyme)
Other names: UDP-N-acetylmuramate:NADP+ oxidoreductase; MurB reductase; UDP-N-acetylenolpyruvoylglucosamine reductase; UDP-N-acetylglucosamine-enoylpyruvate reductase; UDP-GlcNAc-enoylpyruvate reductase; uridine diphosphoacetylpyruvoylglucosamine reductase; uridine diphospho-N-acetylglucosamine-enolpyruvate reductase; uridine-5'-diphospho-N-acetyl-2-amino-2-deoxy-3-O-lactylglucose:NADP-oxidoreductase
Class: Oxidoreductases > Acting on the CH-CH group of donors > With NAD(+) or NADP(+) as acceptor